Ortholog: peptidase 1
KEGG ortholog K29071
Symbol: DERF1
EC: 3.4.22.65
